# CIB3
Organism: Homo sapiens

Complexes listed under this subunit:
CIB3 x2 [PDB; PDB:6wu5, PDB:6wu7]